Relations of Homo sapiens NDUFB5 in Recon X, through Pathway Commons
These relations were computed from reaction records, so a cited paper may support only one of the underlying steps.

NDUFB5 catalyses a step that follows the step catalysed by ABAT [PMID 2925663, 7721088, 8155713, 8269919, 8786138, 9417993 and 1 more]; ALDH1B1 [PMID 7180843, 10453733, 11047755, 19185523, 19185524]; ALDH2 [PMID 7180843, 10453733, 11047755, 19185523, 19185524]; ALDH3A2 [PMID 7180843, 10453733, 11047755, 19185523, 19185524]; ALDH7A1 [PMID 7180843, 10453733, 11047755, 19185523, 19185524]; ALDH9A1 [PMID 7180843, 10453733, 11047755, 19185523, 19185524]; CFAP410 [PMID 340460, 2115809, 2923620, 3338458, 7180843, 8401296 and 8 more]; COQ3 [PMID 1965190, 7180843, 7380842, 10777520, 11051212, 19185523 and 1 more]; ENTPD1 [PMID 3081514, 7180843, 19185523, 19185524]; ENTPD3 [PMID 3081514, 7180843, 19185523, 19185524]; ENTPD8 [PMID 3081514, 7180843, 19185523, 19185524]; LEFTY1 [PMID 3597357, 7180843, 9214289, 19185523, 19185524]; MARK1 [PMID 340460, 2115809, 2923620, 3338458, 7180843, 8401296 and 8 more]; PFKL [PMID 340460, 2115809, 2923620, 3338458, 7180843, 8401296 and 8 more]; PFKM [PMID 340460, 2115809, 2923620, 3338458, 7180843, 8401296 and 8 more]; PFKP [PMID 340460, 2115809, 2923620, 3338458, 7180843, 8401296 and 8 more]; PYCR1 [PMID 3597357, 7180843, 9214289, 19185523, 19185524]; PYCR2 [PMID 3597357, 7180843, 9214289, 19185523, 19185524]; PYCR3 [PMID 3597357, 7180843, 9214289, 19185523, 19185524]; VNN1 [PMID 7180843, 10453733, 11047755, 19185523, 19185524]; VNN2 [PMID 7180843, 10453733, 11047755, 19185523, 19185524]; VNN3P [PMID 7180843, 10453733, 11047755, 19185523, 19185524].
NDUFB5 catalyses a step that precedes the step catalysed by ABAT [PMID 2925663, 7721088, 8155713, 8269919, 8786138, 9417993 and 1 more]; ALDH1B1 [PMID 7180843, 10453733, 11047755, 19185523, 19185524]; ALDH2 [PMID 7180843, 10453733, 11047755, 19185523, 19185524]; ALDH3A2 [PMID 7180843, 10453733, 11047755, 19185523, 19185524]; ALDH7A1 [PMID 7180843, 10453733, 11047755, 19185523, 19185524]; ALDH9A1 [PMID 7180843, 10453733, 11047755, 19185523, 19185524]; CFAP410 [PMID 340460, 2115809, 2923620, 3338458, 7180843, 8401296 and 8 more]; ENTPD1 [PMID 3081514, 7180843, 19185523, 19185524]; ENTPD3 [PMID 3081514, 7180843, 19185523, 19185524]; ENTPD8 [PMID 3081514, 7180843, 19185523, 19185524]; LEFTY1 [PMID 3597357, 7180843, 9214289, 19185523, 19185524]; MARK1 [PMID 340460, 2115809, 2923620, 3338458, 7180843, 8401296 and 8 more]; PFKL [PMID 340460, 2115809, 2923620, 3338458, 7180843, 8401296 and 8 more]; PFKM [PMID 340460, 2115809, 2923620, 3338458, 7180843, 8401296 and 8 more]; PFKP [PMID 340460, 2115809, 2923620, 3338458, 7180843, 8401296 and 8 more]; PYCR1 [PMID 3597357, 7180843, 9214289, 19185523, 19185524]; PYCR2 [PMID 3597357, 7180843, 9214289, 19185523, 19185524]; PYCR3 [PMID 3597357, 7180843, 9214289, 19185523, 19185524]; VNN1 [PMID 7180843, 10453733, 11047755, 19185523, 19185524]; VNN2 [PMID 7180843, 10453733, 11047755, 19185523, 19185524]; VNN3P [PMID 7180843, 10453733, 11047755, 19185523, 19185524].
NDUFB5 controls consumption of 4-Aminobutanoate [PMID 2925663, 8155713, 8269919, 8786138, 9417993]; 4-ammoniobutanal [PMID 2925663, 8155713, 8269919, 8786138, 9417993]; coenzyme Q10 [PMID 7180843, 9878551, 11695836, 12231006, 12837546, 14741580 and 5 more].
NDUFB5 controls production of 4-Aminobutanoate [PMID 2925663, 8155713, 8269919, 8786138, 9417993]; 4-ammoniobutanal [PMID 2925663, 8155713, 8269919, 8786138, 9417993]; ubiquinol-10 [PMID 7180843, 19185523, 19185524].
NDUFB5 is in a complex with NDUFA1 [PMID 12611891, 14681455, 16756485, 16828051, 24344204, 30030361]; NDUFA10 [PMID 12611891, 14681455, 16756485, 16828051, 24344204, 30030361]; NDUFA11 [PMID 12611891, 14681455, 16756485, 16828051, 24344204, 30030361]; NDUFA12 [PMID 12611891, 14681455, 16756485, 16828051, 24344204, 30030361]; NDUFA13 [PMID 12611891, 14681455, 16756485, 16828051, 24344204, 30030361]; NDUFA2 [PMID 12611891, 14681455, 16756485, 16828051, 24344204, 30030361]; NDUFA3 [PMID 12611891, 14681455, 16756485, 16828051, 24344204, 30030361]; NDUFA4 [PMID 12611891, 15317750]; NDUFA5 [PMID 12611891, 14681455, 16756485, 16828051, 24344204, 30030361]; NDUFA6 [PMID 12611891, 14681455, 16756485, 16828051, 24344204, 30030361]; NDUFA7 [PMID 12611891, 14681455, 16756485, 16828051, 24344204, 30030361]; NDUFA8 [PMID 12611891, 14681455, 16756485, 16828051, 24344204, 30030361]; NDUFA9 [PMID 12611891, 14681455, 16756485, 16828051, 24344204, 30030361]; NDUFAB1 [PMID 12611891, 14681455, 15317750, 16756485, 16828051, 24344204 and 1 more]; NDUFB1 [PMID 12611891, 14681455, 15317750, 16756485, 16828051, 24344204 and 1 more]; NDUFB10 [PMID 12611891, 14681455, 15317750, 16756485, 16828051, 24344204 and 1 more]; NDUFB2 [PMID 12611891, 14681455, 15317750, 16756485, 16828051, 24344204 and 1 more]; NDUFB3 [PMID 12611891, 14681455, 15317750, 16756485, 16828051, 24344204 and 1 more]; NDUFB4 [PMID 12611891, 14681455, 15317750, 16756485, 16828051, 24344204 and 1 more]; NDUFB6 [PMID 12611891, 14681455, 15317750, 16756485, 16828051, 24344204 and 1 more]; NDUFB7 [PMID 12611891, 14681455, 15317750, 16756485, 16828051, 24344204 and 1 more]; NDUFB8 [PMID 12611891, 14681455, 15317750, 16756485, 16828051, 24344204 and 1 more]; NDUFB9 [PMID 12611891, 14681455, 15317750, 16756485, 16828051, 24344204 and 1 more]; NDUFC1 [PMID 12611891, 14681455, 16756485, 16828051, 24344204, 30030361]; NDUFC2 [PMID 12611891, 14681455, 15317750, 16756485, 16828051, 24344204 and 1 more].
NDUFB5 is in a complex with NDUFS1 [PMID 12611891, 14681455, 16756485, 16828051, 24344204, 30030361]; NDUFS2 [PMID 12611891, 14681455, 16756485, 16828051, 24344204, 30030361]; NDUFS3 [PMID 12611891, 14681455, 16756485, 16828051, 24344204, 30030361]; NDUFS4 [PMID 12611891, 14681455, 16756485, 16828051, 24344204, 30030361]; NDUFS5 [PMID 12611891, 14681455, 16756485, 16828051, 24344204, 30030361]; NDUFS6 [PMID 12611891, 14681455, 16756485, 16828051, 24344204, 30030361]; NDUFS7 [PMID 12611891, 14681455, 16756485, 16828051, 24344204, 30030361]; NDUFS8 [PMID 12611891, 14681455, 16756485, 16828051, 24344204, 30030361]; NDUFV1 [PMID 12611891, 14681455, 16756485, 16828051, 24344204, 30030361]; NDUFV2 [PMID 12611891, 14681455, 16756485, 16828051, 24344204, 30030361]; NDUFV3 [PMID 12611891, 14681455, 16756485, 16828051, 24344204, 30030361]; TUSC3.